Increase, Oxidative Stress leads to Activated AKT/ERK/PI3K pathway
Key event relationship 3285, AOP-Wiki
Upstream event: Increase, Oxidative Stress
Downstream event: Activated AKT/ERK/PI3K pathway

Part of:
- The AOP framework on ROS-mediated oxidative stress induced vascular disrupting effects (AOP 511)